Pathway figure: STATc is a key regulator of the transcriptional response to hyperosmotic shock
Paper: STATc is a key regulator of the transcriptional response to hyperosmotic shock. Jianbo Na, et al. BMC Genomics. 2007;8:123-123. PMC1888708, F6

Caption: Model. The model depicts known and putative signal transduction pathways that might get activated in Dictyostelium cells in response to hypertonicity. In contrast to yeast no osmosensors are so far known in Dictyostelium. The OP1 (osmostress-dependent pathway 1) pathway is under control of the hybrid histidine kinase DokA and leads to elevated cAMP levels thereby activating protein kinase A (PKA). The cGMP pathway, which we named OSP (osmostress-dependent STATc pathway), leads to the activation and nuclear translocation of STATc. Other components of this pathway are probably Rap1, a guanylate cyclase (GC), GbpC, PkyA and PTP3. Based on differential regulation of putative MAPK components we propose a third signalling branch, which is under the control of a MAPK cascade, similar to yeast and mammals. Genes that were up-regulated in our experiments are in red. PM: plasma membrane; NM: nuclear membrane.
